Data on one enzyme class from the literature (BRENDA)

Natural substrates and products:
- involved in biosynthesis of cell wall constituents in Streptococcus faecalis; Enterococcus faecalis [Pazur 1963]

Substrates and products:
- dTTP + alpha-D-galactose 1-phosphate -> dTDPgalactose + ?; Enterococcus faecalis [Pazur 1963]

Molecular weight:
- 80000-100000 Da (sucrose density gradient centrifugation); Enterococcus faecalis [Pazur 1963]

pH optimum:
- 7; Enterococcus faecalis [Pazur 1963]

pH range:
- 6.5-7.5 (pH 6.5: 70% of maximal activity, pH 7.5: 60% of maximal activity at pH 7.5); Enterococcus faecalis [Pazur 1963]

pH stability:
- 6-8 (complete inactivation outside this range); Enterococcus faecalis [Pazur 1963]

Storage:
- 3°C, 50% loss of activity after 2 days, 80% loss of activity after 7 days, and 95% loss of activity after 16 days; Enterococcus faecalis [Pazur 1963]

Enzyme: EC 2.7.7.32: galactose-1-phosphate thymidylyltransferase.
Synonyms: dTDPgalactose pyrophosphorylase, galactose 1-phosphate thymidylyl transferase, thymidine diphosphogalactose pyrophosphorylase, thymidine triphosphate:alpha-D-galactose 1-phosphate thymidylyltransferase, thymidylyltransferase, galactose 1-phosphate
Protein:
- Enterococcus faecalis [Pazur 1963]

References:
[Pazur 1963] Pazur, J.H.; Anderson, J.S. Thymidine triphosphate: alpha-D-galactose 1-phosphate thymidylyltransferase from Streptococcus faecalis grown on D-galactose (1963), J. Biol. Chem., 238, 3155-3160.